Organism: Homo sapiens

Receptors in cell-cell communication lists:
- INSR (Insulin receptor): listed by Baccin 2019 (via LIANA), CellTalkDB, Cellinker (via LIANA), ConnectomeDB2025, LIANA consensus, LRdb, NicheNet v2, OmniPath ligrecextra, Ramilowski 2015, connectomeDB2020, iTALK; secreted ligand; literature supported; PMID 7906861
- TLR4 (Toll-like receptor 4): listed by ConnectomeDB2025; PMID 22842477

Ligand: AHSG
Protein name: Alpha-2-HS-glycoprotein